Dopaquinone (cpd00612) in ModelSEED biochemistry

formula C9H9NO4, charge 0, mass 195.0; SMILES [NH3+][C@@H](CC1=CC(=O)C(=O)C=C1)C(=O)[O-]; InChIKey AHMIDUVKSGCHAU-LURJTMIESA-N

Synonyms: (2S)-2-ammonio-3-(3,4-dioxocyclohexa-1,5-dien-1-yl)propanoate; (2S)-2-azaniumyl-3-(3,4-dioxocyclohexa-1,5-dien-1-yl)propanoate; L-dopaquinone

KEGG C00822; MetaCyc DOPAQUINONE; ChEBI 57924; BiGG dopaqn

Formed in:
- O2 + 2 L-Dopa => 2 H2O + 2 Dopaquinone (rxn00036, EC 1.10.3.1)
- O2 + L-Tyrosine => H2O + Dopaquinone (rxn01497, EC 1.10.3.1, 1.14.18.1)
- L-Dopa + L-Dopachrome <=> Dopaquinone + Leucodopachrome (rxn02609)
- O2 + L-Dopa => H2O + Dopaquinone (rxn23352, EC 1.10.3.-)
Consumed in:
- L-Glutamate + Dopaquinone => 14 H+ + Pyrroloquinoline-quinone (rxn00750)
- Dopaquinone + A <=> Leucodopachrome + AH2 (rxn06286)
- Dopaquinone => H+ + Leucodopachrome (rxn11972)
- L-Cysteine + Dopaquinone <=> Cysteinyldopa (rxn15819)
- Dopaquinone + 2-S-cysteinyldopa <=> L-Dopa + 2-S-cysteinyldopaquinone (rxn42683)
- Dopaquinone + Cysteinyldopa <=> L-Dopa + 5-S-cysteinyldopaquinone (rxn44970)
- L-Cysteine + Dopaquinone <=> 2-S-cysteinyldopa (rxn46118)